MNXR166777: reaction in the MetaNetX namespace

Reaction: reduced [NADPH--hemoprotein reductase] (MNXM1090405) + (6E)-8-hydroxylinalool (MNXM1963) + O2 (MNXM735438) = oxidized [NADPH--hemoprotein reductase] (MNXM1090406) + (6E)-8-oxolinalool (MNXM3401) + 2 H2O (WATER)
Not balanced or not checked.
Compounds:
- reduced [NADPH--hemoprotein reductase] (MNXM1090405; rheaG:11964)
- (6E)-8-hydroxylinalool (MNXM1963; chebi:15662), C10H18O2, charge 0, SMILES C=CC(C)(O)CC/C=C(\C)CO
- O2 (MNXM735438; chebi:15379), O2, charge 0, SMILES O=O
- oxidized [NADPH--hemoprotein reductase] (MNXM1090406; rheaG:11965)
- (6E)-8-oxolinalool (MNXM3401; chebi:64259), C10H16O2, charge 0, SMILES C=CC(C)(O)CC/C=C(\C)C=O
- H2O (WATER; mnx:WATER), H2O, charge 0, SMILES [H]O[H]

The same reaction in each source database:
- Rhea 32639: (6E)-8-hydroxylinalool + reduced [NADPH--hemoprotein reductase] + O2 = (6E)-8-oxolinalool + oxidized [NADPH--hemoprotein reductase] + 2 H2O + H(+)
